Data on one enzyme class from the literature (BRENDA)
Reaction: D-galactonate = 2-dehydro-3-deoxy-D-galactonate + H2O
Reaction and mechanism in Saccharolobus solfataricus: D-galactonate = 2-dehydro-3-deoxy-D-galactonate + H2O ((2)) [Lamble 2004]; D-gluconate = 2-dehydro-3-deoxy-D-gluconate + H2O ((1)) [Lamble 2004]
Natural substrates and products in Saccharolobus solfataricus: D-galactonate -> 2-dehydro-3-deoxy-D-galactonate + H2O (the enzyme is involved in glucose and galactose catabolism via a nonphosphorylative variant of the EntnerDoudoroff pathway) [Ahmed 2005, Lamble 2004]; D-gluconate -> 2-dehydro-3-deoxy-D-gluconate + H2O (the enzyme is involved in glucose and galactose catabolism via a nonphosphorylative variant of the EntnerDoudoroff pathway) [Ahmed 2005, Lamble 2004]
Substrates and products in Saccharolobus solfataricus: D-galactonate -> 2-dehydro-3-deoxy-D-galactonate + H2O (crude extract of cells grown on D-glucose shows galactonate dehydratase activity and gluconate dehydratase activity) [Ahmed 2005]; D-gluconate -> 2-dehydro-3-deoxy-D-gluconate + H2O (crude extract of cells grown on D-glucose shows galactonate dehydratase activity and gluconate dehydratase activity) [Ahmed 2005]; D-galactonate -> 2-dehydro-3-deoxy-D-galactonate + H2O (the catalytic efficiency (kcat/Km) for D-gluconate is 5fold higher compared to the catalytic efficiency for D-galactonate) [Lamble 2004]; D-gluconate -> 2-dehydro-3-deoxy-D-gluconate + H2O (the catalytic efficiency (kcat/Km) for D-gluconate is 5fold higher compared to the catalytic efficiency for D-galactonate) [Lamble 2004]
Metals and ions in Saccharolobus solfataricus: Mg2+ (Mg2+ has a catalytic role) [Lamble 2004]
Inhibitors (-) in Saccharolobus solfataricus: EGTA (enzyme activity is reduced to 24% after dialysis in buffer containing EGTA. Activity is completely recovered in the presence of 10 mM MgCl2 and recovered to 39% and 62% in the presence of MnCl2 and CoCl2, respectively) [Lamble 2004]
KM in Saccharolobus solfataricus: 0.81 mM for D-galactonate (pH 6.0, 70°C) [Lamble 2004]; 1.57 mM for D-gluconate (pH 6.0, 70°C) [Lamble 2004]
kcat in Saccharolobus solfataricus: 1.08 s-1 for D-galactonate (pH 6.0, 70°C) [Lamble 2004]; 10.4 s-1 for D-gluconate (pH 6.0, 70°C) [Lamble 2004]
kcat/KM in Saccharolobus solfataricus: 1.33 mM-1 s-1 for D-galactonate (pH 6.0, 70°C) [Lamble 2004]; 6.65 mM-1 s-1 for D-gluconate (pH 6.0, 70°C) [Lamble 2004]
Specific activity in Saccharolobus solfataricus: 13.4 U/mg, pH 6.0, 70°C [Lamble 2004]
Function in Saccharolobus solfataricus: physiological function (the enzyme is involved in glucose and galactose catabolism via a nonphosphorylative variant of the EntnerDoudoroff pathway) [Ahmed 2005, Lamble 2004]
Subunits in Saccharolobus solfataricus: monomer (1 * 45000, SDS-PAGE) [Lamble 2004]; monomer (1 * 44729, calculated from sequence) [Lamble 2004]
Molecular weight in Saccharolobus solfataricus: 44729 Da (1 * 44729, calculated from sequence) [Lamble 2004]; 45000 Da (1 * 45000, SDS-PAGE) [Lamble 2004]; 48000 Da (gel filtration) [Lamble 2004]
pH optimum in Saccharolobus solfataricus: 6 (assay at) [Lamble 2004]
Temperature optimum in Saccharolobus solfataricus: 70 °C (assay at) [Lamble 2004]; 100 °C (above) [Lamble 2004]
Thermal stability in Saccharolobus solfataricus: 95 °C (half-life: 41 min) [Lamble 2004]
Cloning in Saccharolobus solfataricus: produced as inclusion bodies in Escherichia coli when polyhistidine is used as a fusion tag. To reduce inclusion body formation in Escherichia coli, the enzyme is fused with three partners, thioredoxin, glutathione-S-transferase, and N-utilization substance A. With the use of fusion-partners, the solubility of the archaeal protein is remarkably enhanced, and the soluble fraction of the recombinant protein is increased in this order: thioredoxin > glutathione-S-transferase > N-utilization substance A. In the case of recombinant enzyme, the enzyme activity of the Trx-fused protein is 200-fold higher than that of the polyhistidine-fusion protein [Kim 2008]
Natural substrates and products in Picrophilus torridus: D-galactonate -> 2-dehydro-3-deoxy-D-galactonate + H2O [Reher 2010]; D-gluconate -> 2-dehydro-3-deoxy-D-gluconate + H2O [Reher 2010]
Substrates and products in Picrophilus torridus: D-galactonate -> 2-dehydro-3-deoxy-D-galactonate + H2O (the ratio of catalytic efficiency for gluconate and galactonate utilization is about 10 to 1) [Reher 2010]; D-gluconate -> 2-dehydro-3-deoxy-D-gluconate + H2O (the ratio of catalytic efficiency for gluconate and galactonate utilization is about 10 to 1) [Reher 2010]; no activity with xylonate [Reher 2010]
Metals and ions in Picrophilus torridus: Mg2+ (required, Km: 4.2 mM) [Reher 2010]
KM in Picrophilus torridus: 2 mM for D-galactonate (pH 6.2, 60°C) [Reher 2010]; 2.5 mM for D-gluconate (pH 6.2, 60°C) [Reher 2010]
Specific activity in Picrophilus torridus: 5.1 µmol/min/mg (substrate: D-gluconate, pH 6.2, 60°C) [Reher 2010]
Subunits in Picrophilus torridus: homooctamer (8 * 44000, SDS-PAGE) [Reher 2010]
Molecular weight in Picrophilus torridus: 44000 Da (8 * 44000, SDS-PAGE) [Reher 2010]; 340000 Da (gel filtration) [Reher 2010]
pH optimum in Picrophilus torridus: 6 [Reher 2010]; 6.2 (assay at) [Reher 2010]
pH range in Picrophilus torridus: 4.5-8.1 (pH 4.5: 50% of maximal activity, pH 8.1: about 50% of maximal activity) [Reher 2010]
Temperature optimum in Picrophilus torridus: 60 °C (assay at) [Reher 2010]; 70 °C [Reher 2010]
Thermal stability in Picrophilus torridus: 60 °C (2 h, stable) [Reher 2010]; 70 °C (half-life: 15 min) [Reher 2010]
Natural substrates and products in Saccharolobus solfataricus P2: D-galactonate -> 2-dehydro-3-deoxy-D-galactonate + H2O (the enzyme is involved in glucose and galactose catabolism via a nonphosphorylative variant of the EntnerDoudoroff pathway) [Lamble 2004]; D-gluconate -> 2-dehydro-3-deoxy-D-gluconate + H2O (the enzyme is involved in glucose and galactose catabolism via a nonphosphorylative variant of the EntnerDoudoroff pathway) [Lamble 2004]
Substrates and products in Saccharolobus solfataricus P2: D-galactonate -> 2-dehydro-3-deoxy-D-galactonate + H2O (the catalytic efficiency (kcat/Km) for D-gluconate is 5fold higher compared to the catalytic efficiency for D-galactonate) [Lamble 2004]; D-gluconate -> 2-dehydro-3-deoxy-D-gluconate + H2O (the catalytic efficiency (kcat/Km) for D-gluconate is 5fold higher compared to the catalytic efficiency for D-galactonate) [Lamble 2004]

Enzyme: EC 4.2.1.140: gluconate/galactonate dehydratase.
Class: Lyases > Carbon-oxygen lyases > Hydro-lyases
Synonyms: D-gluconate dehydratase, GNAD, Pto0485, Sso3198
BRENDA pathways: Entner Doudoroff pathway; degradation of sugar acids
KEGG pathways: Galactose metabolism; Microbial metabolism in diverse environments; Pentose phosphate pathway
MetaCyc pathways: D-galactonate degradation; Entner-Doudoroff pathway II (non-phosphorylative); Entner-Doudoroff pathway III (semi-phosphorylative)
Protein in Saccharolobus solfataricus: studied in [Ahmed 2005, Kim 2008]; gad (Q97U27) [Lamble 2004]
Names used in Saccharolobus solfataricus: Sso3198 [Ahmed 2005, Lamble 2004]; D-gluconate dehydratase [Kim 2008]; GNAD [Kim 2008]
Protein in Picrophilus torridus: gad (Q6L1T2) [Reher 2010]
Names used in Picrophilus torridus: Pto0485 [Reher 2010]
Protein in Saccharolobus solfataricus P2: gad (Q97U27) [Lamble 2004]

References:
[Ahmed 2005] Ahmed, H.; Ettema, T.J.; Tjaden, B.; Geerling, A.C.; van der Oost, J.; Siebers, B. The semi-phosphorylative Entner-Doudoroff pathway in hyperthermophilic archaea: a re-evaluation (2005), Biochem. J., 390, 529-540.
[Lamble 2004] Lamble, H.J.; Milburn, C.C.; Taylor, G.L.; Hough, D.W.; Danson, M.J. Gluconate dehydratase from the promiscuous Entner-Doudoroff pathway in Sulfolobus solfataricus (2004), FEBS Lett., 576, 133-136.
[Kim 2008] Kim, S.; Lee, S.B. Soluble expression of archaeal proteins in Escherichia coli by using fusion-partners (2008), Protein Expr. Purif., 62, 116-119.
[Reher 2010] Reher, M.; Fuhrer, T.; Bott, M.; Schoenheit, P. The nonphosphorylative Entner-Doudoroff pathway in the thermoacidophilic euryarchaeon Picrophilus torridus involves a novel 2-keto-3-deoxygluconate-specific aldolase (2010), J. Bacteriol., 192, 964-974.